Curated chemical-gene interactions, Comparative Toxicogenomics Database
Organism: organism not stated

Interactions in context:
- the compound analog binds to and results in decreased activity of CHRNA7 protein (PMID 16862215)
- OPRD1 protein affects the susceptibility to the compound (PMID 16995444)
- OPRL1 protein affects the susceptibility to the compound (PMID 16995444)
- OPRM1 protein affects the susceptibility to the compound (PMID 16995444)

Compound: Aconitine (MeSH D000157)
